JNK cascade ( CD4 T cell receptor signaling )

Organism: Homo sapiens
Source: INOH (Pathway Commons 12) MI0019334; GO: JNK cascade (GO:0007254)

Evidence (PubMed): 11094261

Steps in order:

(1) Phosphorylation reaction
JNK → JNK_p {phosphorylated}
Location: plasma membrane (extrinsic to internal side of plasma membrane)
Catalysed by: MKK4(SEK1)_p {phosphorylated}
Where:
  JNK: any of MAPK8, MAPK9, MAPK10
  JNK_p: any of MAPK8, MAPK9, MAPK10
  MKK4(SEK1)_p: family of Homo sapiens MAP2K2, MAP2K1; Caenorhabditis elegans mek-2; Drosophila melanogaster Dsor1
Evidence (PubMed): 11094261
Leads to: step 2

(2) Phosphorylation reaction
AP-1 {form 2} → AP-1 {form 1}
Location: plasma membrane (extrinsic to internal side of plasma membrane)
Catalysed by: JNK_p {phosphorylated}, JUN phosphorylation
Where:
  AP-1 {form 2} = complex of c-JUN, fos
  c-JUN: any of JUN
  fos: any of FOS, FOSB, FOSL2, FOSL1
  AP-1 {form 1} = complex of fos, c-JUN_p {phosphorylated}
  c-JUN_p: any of JUN
Evidence (PubMed): 11094261
Leads to: step 3

(3) Translocation
AP-1 {form 1} [plasma membrane (extrinsic to internal side of plasma membrane)] → AP-1 {form 1} [nucleus]
Evidence (PubMed): 11094261

Participating genes (10): FOS, FOSB, FOSL1, FOSL2, JUN, MAP2K1, MAP2K2, MAPK10, MAPK8, MAPK9
Caenorhabditis elegans genes: mek-2
Drosophila melanogaster genes: Dsor1